OptFlux repository model iCyn731: Pyruvate metabolism
Organism: an organism that the file does not name
8 reactions and 10 genes.
The model file names no subsystems; reactions are grouped by the subsystem or pathway that their identifiers have in BiGG, VMH, KEGG or MetaCyc, so a group may be only a fragment of its pathway.

1. (R)-2-Ethylmalate 2-oxobutanoyl-lyase (CoA-acylating) (rxn00739), EC 2.3.3.6
   H2O + Acetyl-CoA + 2-Oxobutyrate => H+ + CoA + (R)-2-Ethylmalate  (cytosol)
   Genes: Cyan7425_0344

2. (S)-Malate:NAD+ oxidoreductase(oxaloacetate-decarboxylating) (rxn00159), EC 1.1.1.38
   NAD + L-Malate => NADH + Pyruvate + CO2  (cytosol)
   Genes: Cyan7425_0554

3. ATP:pyruvate,water phosphotransferase (rxn00147), EC 2.7.9.2
   H2O + Pyruvate + ATP => H+ + AMP + Phosphate + Phosphoenolpyruvate  (cytosol)
   Genes: Cyan7425_2010 or Cyan7425_2277 or Cyan7425_4726

4. Orthophosphate:oxaloacetate carboxyl-lyase (phosphorylating) (rxn00251), EC 4.1.1.31
   H2O + Phosphoenolpyruvate + CO2 => Oxaloacetate + 2 H+ + Phosphate  (cytosol)
   Genes: Cyan7425_2220

5. (R)-Lactate:NAD+ oxidoreductase (rxn00500), EC 1.1.1.28
   NAD + D-Lactate <=> NADH + Pyruvate + H+  (cytosol)
   Genes: Cyan7425_2727

6. Acetyl phosphate phosphohydrolase (rxn00227), EC 3.6.1.7
   H2O + Acetylphosphate => 2 H+ + Phosphate + Acetate  (cytosol)
   Genes: Cyan7425_4329

7. S-(2-Hydroxyacyl)glutathione hydrolase (rxn01274), EC 3.1.2.6
   H2O + (R)-S-Lactoylglutathione => H+ + GSH + D-Lactate  (cytosol)
   Genes: Cyan7425_1235

8. (R)-S-Lactoylglutathione methylglyoxal-lyase (isomerizing) (rxn01834), EC 4.4.1.5
   GSH + 2-Oxopropanal => (R)-S-Lactoylglutathione  (cytosol)
   Genes: Cyan7425_4246

Genes: Cyan7425_2010, Cyan7425_2277, Cyan7425_4726, Cyan7425_0344, Cyan7425_0554, Cyan7425_4329, Cyan7425_2220, Cyan7425_2727, Cyan7425_1235, Cyan7425_4246